# UDP-N,N'-diacetylbacillosamine hydrolase (2-epimerising)
KEGG reaction R10187

Equation:
UDP-N,N'-diacetylbacillosamine + H2O <=> UDP + 2,4-Diacetamido-2,4,6-trideoxy-D-mannopyranose

Compounds:
* H2O (C00001, H2O)
* UDP (C00015, C9H14N2O12P2)
* UDP-N,N'-diacetylbacillosamine (C20357, C19H30N4O16P2)
* 2,4-Diacetamido-2,4,6-trideoxy-D-mannopyranose (C20424, C10H18N2O5)

Substrate-product pairs:
* UDP / UDP-N,N'-diacetylbacillosamine (RC00005)
* UDP-N,N'-diacetylbacillosamine / 2,4-Diacetamido-2,4,6-trideoxy-D-mannopyranose (RC00288)

Pathways:
* Biosynthesis of various nucleotide sugars (map00541)
* Metabolic pathways (map01100)
* Biosynthesis of nucleotide sugars (map01250)

Modules:
* CMP-Leg5Ac7Ac biosynthesis, UDP-BacNAc4NAc => CMP-Leg5Ac7Ac (M01011)

Enzymes:
* UDP-N,N'-diacetylbacillosamine 2-epimerase (hydrolysing) (EC 3.2.1.184)

Orthologs:
* GDP/UDP-N,N'-diacetylbacillosamine 2-epimerase (hydrolysing) (legG, neuC2, K18429)

Cross-references:
* RHEA: 34494 46319
